# Elarofiban (USAN)
KEGG drug D03971

[Properties]
- Formula: C22H32N4O4. H2O
- Exact mass: 434.2529
- Mol weight: 434.53

[Efficacy]
- Platelet aggregation inhibitor, Glycoprotein IIb/IIIa receptor antagonist

[Targets]
- ITGA2B/ITGB3

[Pathways of the targets]
- Platelet activation (hsa04611)
- Hematopoietic cell lineage (hsa04640)

[Class]
- Blood modifier agent
- DG01811  Fibrinogen receptor antagonist

[Classification]
- Drug groups > Blood modifier agent > DG01811  Fibrinogen receptor antagonist
- Target-based classification of drugs > Cell surface molecules and ligands > Cell adhesion molecules: other families > Integrins > ITGA2B/ITGB3

[Comment]
- Treatment of thrombotic disorders

[Cross-references]
- CAS: 221005-96-5
- PubChem: 47205956
- LigandBox: D03971
